Coagulation factor IXa (Coagulation factor IX, F9, UniProt P00740)

Organism: Homo sapiens
Cofactors: Calcium
EC: 3.4.21.22

Reactions it takes part in:
Coagulation factor IX => Coagulation factor IXa; catalysed by Coagulation factor XIa
Coagulation factor IXa + Coagulation factor VIII => Tenase complex

Function:
Factor IX is a vitamin K-dependent plasma protein that participates in the intrinsic pathway of blood coagulation by converting factor X to its active form in the presence of Ca(2+) ions, phospholipids, and factor VIIIa